Organism: Halobacterium salinarum (strain ATCC 29341 / DSM 671 / R1)

Sub-pathway: UDP from UMP (UMPK route)
Step 1 of 1: Uridylate kinase, gene pyrH (OE_3823F), UniProt B0R6V9, EC 2.7.4.22
  UMP + ATP = UDP + ADP [RHEA:24400]
  Regulation: Inhibited by UTP.
  Location: Cytoplasm
  Evidence for the pathway: by sequence model

Sub-pathway: CTP from UDP
Step 2 of 2: CTP synthase, gene pyrG (OE_3572R), UniProt B0R6G2, EC 6.3.4.2
  UTP + L-glutamine + ATP + H2O = CTP + L-glutamate + ADP + phosphate + 2 H(+) [RHEA:26426]
  L-glutamine + H2O = L-glutamate + NH4(+) [RHEA:15889]
  UTP + NH4(+) + ATP = CTP + ADP + phosphate + 2 H(+) [RHEA:16597]
  Regulation: Allosterically activated by GTP, when glutamine is the substrate; GTP has no effect on the reaction when ammonia is the substrate. The allosteric effector GTP functions by stabilizing the protein conformation that binds the tetrahedral intermediate(s) formed during glutamine hydrolysis. Inhibited by the product CTP, via allosteric rather than competitive inhibition.
  Evidence for the pathway: by sequence model

Pathway: CTP biosynthesis via de novo pathway (pyrimidine metabolism) in Halobacterium salinarum (strain ATCC 29341 / DSM 671 / R1).
